Operon: yiaA
Species: Escherichia coli K-12 MG1655
Database: RegulonDB 14.5
Location: 3726924-3727361, reverse strand
Promoter sequences: the transcription start is the capital letter

Genes in order:
1. yiaA (b3562): PF05360 family inner membrane protein YiaA

Transcription units:
- yiaA, from promoter yiaAp (sigma32). Weak evidence.
